MNXR155551: 1,2-diacyl-sn-glycerol acylhydrolase (16:0/18:1(9Z))

Reaction: (9Z)-octadecenoate + 1-monoacylglycerol (16:0) = 1,2-Diacyl-sn-glycerol (1-hexadecanoyl,2-(9Z)-octadecenoyl, 16:0/18:1(9Z)) + H2O
Not balanced or not checked.
Compounds:
- (9Z)-octadecenoate (MNXM1364393; chebi:30823), C18H33O2, charge -1, SMILES CCCCCCCC/C=C\CCCCCCCC(=O)[O-]
- 1-monoacylglycerol (16:0) (MNXM147358; biggM:mag160)
- 1,2-Diacyl-sn-glycerol (1-hexadecanoyl,2-(9Z)-octadecenoyl, 16:0/18:1(9Z)) (MNXM145574; biggM:12dgr1601819Z)
- H2O (WATER; mnx:WATER), H2O, charge 0, SMILES [H]O[H]

The same reaction in each source database:
- BiGG DAGAH1601819Z (1,2-diacyl-sn-glycerol acylhydrolase (16:0/18:1(9Z))): H+ + 1-monoacylglycerol (16:0) + Octadecenoate (18:1(9Z)) = H2O H2O + 1,2-Diacyl-sn-glycerol (1-hexadecanoyl,2-(9Z)-octadecenoyl, 16:0/18:1(9Z))
- BiGG DAGAH_PALM_OLE_c (Diacylglycerol acylhydrolase (16:0/18:1(9Z))): H+ + Octadecenoate (n-C18:1) + 1-monoacylglycerol (16:0) = H2O H2O + 1,2-Diacyl-sn-glycerol (1-hexadecanoyl,2-(9Z)-octadecenoyl, 16:0/18:1(9Z))
- ModelSEED rxn34870 (1,2-diacyl-sn-glycerol acylhydrolase (16:0/18:1(9Z)); R_DAGAH1601819Z): H2O + 1,2-Diacyl-sn-glycerol (1-hexadecanoyl,2-(9Z)-octadecenoyl, 16:0/18:1(9Z)) = H+ + 1-monoacylglycerol (16:0) + octadecenoate (18:1(9Z))
